Signaling without Wnt (Canonical) ( Drosophila Wingless/Wnt signaling pathway Diagram )

Organism: Drosophila melanogaster
Source: INOH (Pathway Commons 12) MI0033019

PMID: 15473860

Contains the pathways:
- Beta catenin degradation signaling (Canonical) ( Drosophila Wingless/Wnt signaling pathway Diagram )

Steps in order:

Reaction 1: Binding
Inputs: TCF + Groucho
Outputs: Groucho:TCF
Compartment: nucleus
Where:
  TCF: family of Homo sapiens TCF7, LEF1, TCF7L2, TCF7L1; Caenorhabditis elegans pop-1; Drosophila melanogaster pan; Xenopus laevis tcf7l1.L
  Groucho: family of Homo sapiens TLE4, TLE3, TLE2, TLE1; Caenorhabditis elegans unc-37; Xenopus laevis tle4.S
  Groucho:TCF = complex of Groucho, TCF
PMID: 9783586, 15473860
Next: step 2

Reaction 2: Binding
Inputs: Wnt target gene {form 1} + Groucho:TCF
Outputs: Groucho:TCF and DNA
Compartment: nucleus
Where:
  Wnt target gene {form 1} = complex of regulatory region of Wnt target gene (IGS_0000036), coding region of Wnt target gene (IMR_0100839)
  Groucho:TCF and DNA = complex of Groucho:TCF, Wnt target gene {form 1}
PMID: 15473860

Genes (sub-pathways included) (8): Apc, Axn, Cul1, Roc1a, SkpA, arm, pan, slmb
Homo sapiens genes: APC, AXIN1, AXIN2, BTRC, CTNNB1, CUL1, GSK3B, IGS_0000036, IMR_0100839, LEF1, SKP1, TCF7, TCF7L1, TCF7L2, TLE1, TLE2, TLE3, TLE4
Xenopus laevis genes: apc.L, axin1.L, ctnnb1.L, tcf7l1.L, tle4.S
Caenorhabditis elegans genes: apr-1, pop-1, unc-37, wrm-1